A biosynthetic gene cluster
Organism: Desertifilum sp. FACHB-866  (NCBI taxon 2692796)
Biosynthetic class: ribosomal, RiPP (RiPP type Lanthipeptide; precursor peptide MBD2325180.1, core MFNLDIIRAWKDENYRDSLTEAQRSQLPENPAGLIELTDEDMSSVSGGCCCGSSACSSLVHHMGVEESSTLA)
Locus: JACJRA010000037.1, positions 7675-13481. Evidence linking the locus to the compound: Heterologous expression [doi:10.1038/s41467-022-33890-w]
Annotation: completeness complete, quality high, entry retired (Missing compound name).

Annotated genes
- lanM (H6G23_26245): LanM, class II lanthipeptide synthetase
- MBD2325180.1: precursor

References: doi:10.1038/s41467-022-33890-w

This cluster makes  (MIBiG BGC0003056).

